A compound

Properties:
- Formula: C18H16N2O3
- Exact mass: 308.1161
- Mol weight: 308.33

This compound is Citrus Red No.2.
KEGG compound C19214
Also called: Citrus Red 2

Cross-references:
- CAS: 6358-53-8
- PubChem: 124489886
